Receptor: Tacr2
Organism: Mus musculus
Protein name: Substance-K receptor

Ligands in cell-cell communication lists:
- Tac1 (Protachykinin-1): listed by Baccin 2020, Cain 2020, CellChatDB v2, CellTalkDB, ConnectomeDB2025, LIANA mouse consensus, NicheNet v1, OmniPath ligrecextra, Skelly 2018; TAC signalling; secreted signaling; KEGG: mmu04080; inferred from the human pair; stimulation; secreted ligand; curators' verdict: not expressed; PMID 22474018, 10189055, 11137709, 12954451, 7961636, 11786503, 7682062, 8925404, 9190866, 23597562, 35882833, 7534932
- Tac2: listed by Baccin 2020, Cain 2020, CellTalkDB, ConnectomeDB2025, LIANA mouse consensus, NicheNet v1, Skelly 2018; inferred from the human pair; secreted ligand; curators' verdict: not expressed; PMID 8925404, 9190866, 7961636, 7682062, 10189055
- Tac4 (Tachykinin-4): listed by Baccin 2020, Cain 2020, ConnectomeDB2025, NicheNet v1, OmniPath ligrecextra, Skelly 2018; inferred from the human pair; secreted ligand; curators' verdict: not expressed; PMID 11786503
- Agt (Angiotensinogen): listed by NicheNet v1; predicted
- Anxa1 (Annexin A1): listed by NicheNet v1; predicted
- App (Amyloid-beta precursor protein): listed by NicheNet v1; predicted
- Avp (Vasopressin-neurophysin 2-copeptin): listed by NicheNet v1; predicted
- Cck (Cholecystokinin): listed by NicheNet v1; predicted
- Edn1 (Endothelin-1): listed by NicheNet v1; predicted
- Edn2 (Endothelin-2): listed by NicheNet v1; predicted
- Edn3 (Endothelin-3): listed by NicheNet v1; predicted
- F2 (Prothrombin): listed by NicheNet v1; predicted
- Gast (Gastrin): listed by NicheNet v1; predicted
- Gcg (Pro-glucagon): listed by NicheNet v1; predicted
- Ghrl (Appetite-regulating hormone): listed by NicheNet v1; predicted
- Gnrh1 (Progonadoliberin-1): listed by NicheNet v1; predicted
- Grp (Gastrin-releasing peptide): listed by NicheNet v1; predicted
- Hcrt (Hypocretin neuropeptide precursor): listed by NicheNet v1; predicted
- Kiss1 (Metastasis-suppressor KiSS-1): listed by NicheNet v1; predicted
- Kng1 (Kininogen-1): listed by NicheNet v1; predicted
- Nmb (Neuromedin-B): listed by NicheNet v1; predicted
- Nms (Neuromedin-S): listed by NicheNet v1; predicted
- Nmu (Neuromedin-U): listed by NicheNet v1; predicted
- Npff (Pro-FMRFamide-related neuropeptide FF): listed by NicheNet v1; predicted
- Nps (Neuropeptide S): listed by NicheNet v1; predicted
- Nts (Neurotensin/neuromedin N): listed by NicheNet v1; predicted
- Oxt (Oxytocin-neurophysin 1): listed by NicheNet v1; predicted
- Pmch (Pro-MCH): listed by NicheNet v1; predicted
- Prok1 (Prokineticin-1): listed by NicheNet v1; predicted
- Prok2 (Prokineticin-2): listed by NicheNet v1; predicted
- Qrfp (Orexigenic neuropeptide QRFP): listed by NicheNet v1; predicted
- Saa1 (Serum amyloid A-1 protein): listed by NicheNet v1; predicted
- Tac3 (Tachykinin-3): listed by OmniPath ligrecextra; stimulation; PMID 7961636, 8925404, 7682062, 10189055, 9190866
- Trh (Pro-thyrotropin-releasing hormone): listed by NicheNet v1; predicted
- Uts2 (Urotensin-2): listed by NicheNet v1; predicted
- Uts2b (Urotensin-2B): listed by NicheNet v1; predicted
- Xcl1 (Lymphotactin): listed by NicheNet v1; predicted